O1c-O2c:*-P1b:P1b-P1b; S2x-S1a:Z-*:C8y-C2y; S2x-S1a:Z-*:C8y-C2y
KEGG reaction class RC03462 (atom-type changes at the reaction centre, the different atoms and the matched atoms)

[Substrate-product pairs]
* Molybdoenzyme molybdenum cofactor / Adenylated molybdopterin

[Reactions]
* Adenylated molybdopterin + Molybdate <=> Molybdoenzyme molybdenum cofactor + AMP + H2O (R09735)

[Pathways]
* Folate biosynthesis (rn00790)
* Metabolic pathways (rn01100)
* Biosynthesis of cofactors (rn01240)

[Orthologs]
* molybdopterin molybdotransferase [EC:2.10.1.1] (K03750)
* gephyrin [EC:2.10.1.1 2.7.7.75] (K15376)
